Type: complex
Organism: Homo sapiens

Curated causal relations that act on it:
ATP8A1 (Phospholipid-transporting ATPase IA) is a component of [this complex].
  Evidence (PMID 30509129; Homo sapiens): P4-ATPases, a subfamily of the P-type ATPase super-family, are conserved in all eukaryotes (Table 1) (33, 34). P4-ATPases form heteromeric complexes with members of the CDC50 protein family. CDC50 proteins are reminiscent of the β-subunit of oligomeric P2C-ATPases such as Na+/K+ and H+/K+ pumps, another subfamily of the P-type ATPase superfamily (Fig. 1) (18, 35–38). Most human P4-ATPases form heterodimers with CDC50 proteins, which contain 2 transmembrane (TM) segments and a glycosylated exoplasmic domain (Fig. 1) (25, 29, 37, 39–41). Mammalian CDC50A and CDC50B seem to be expressed in many tissues, whereas CDC50C is specifically expressed in spermatocytes and spermatids

TMEM30B (Cell cycle control protein 50B) is a component of [this complex].
  Evidence (PMID 30509129; Homo sapiens): P4-ATPases, a subfamily of the P-type ATPase super-family, are conserved in all eukaryotes (Table 1) (33, 34). P4-ATPases form heteromeric complexes with members of the CDC50 protein family. CDC50 proteins are reminiscent of the β-subunit of oligomeric P2C-ATPases such as Na+/K+ and H+/K+ pumps, another subfamily of the P-type ATPase superfamily (Fig. 1) (18, 35–38). Most human P4-ATPases form heterodimers with CDC50 proteins, which contain 2 transmembrane (TM) segments and a glycosylated exoplasmic domain (Fig. 1) (25, 29, 37, 39–41). Mammalian CDC50A and CDC50B seem to be expressed in many tissues, whereas CDC50C is specifically expressed in spermatocytes and spermatids

Regulated entity: ATP8A1-CDC50B P4-ATPase complex
Identifier: SIGNOR-C670
Members: TMEM30B, ATP8A1